Organism: Mammalia
Source: CORUM 5.0

Subunits:
1. IL10RB
2. IL22
3. IL22RA1

Complex: IL-22 receptor-IL-22 complex